One subsystem of Salb-GEM, a genome-scale metabolic model of Streptomyces albus J1074: 1 reaction and 1 gene.
The model file names no subsystems; reactions are grouped by the subsystem or pathway that their identifiers have in BiGG, VMH, KEGG or MetaCyc, so a group may be only a fragment of its pathway.

1. beta-D-Fructose 6-phosphate:D-glyceraldehyde-3-phosphate glycolaldehyde transferase, EC 2.2.1.1
   beta-D-Fructose 6-phosphate + Glyceraldehyde 3-phosphate <=> D-Erythrose 4-phosphate + D-Xylulose 5-phosphate  (cytoplasm)
   Genes: XNR_4929
   Note: Included by getModelFromHomology

Subsystem: Pentose phosphate pathway;Carbon fixation